Organism: Mus musculus

Receptors in cell-cell communication lists:
- Cftr (Cystic fibrosis transmembrane conductance regulator): listed by NicheNet v1; predicted
- Fas (Tumor necrosis factor receptor superfamily member 6): listed by NicheNet v1; predicted
- Gpc3 (Glypican-3): listed by ConnectomeDB2025; inferred from the human pair; PMID 33420124
- Grid2 (Glutamate receptor ionotropic, delta-2): listed by NicheNet v1; predicted
- Mchr1 (Melanin-concentrating hormone receptor 1): listed by NicheNet v1; predicted

Ligand: Fat1